Reaction: Ayapin = isoscopoletin
Not balanced or not checked.
Compounds:
- Ayapin (MNXM43087; chebi:81483), C10H6O4, charge 0, SMILES O=C1C=CC2=C(C=C3OCOC3=C2)O1
- isoscopoletin (MNXM58306; chebi:81484), C10H8O4, charge 0, SMILES COC1=C(O)C=C2C=CC(=O)OC2=C1

The same reaction in each source database:
- ModelSEED: Isoscopoletin = 2 H+ + Ayapin

Names: RXN-9274.c

Source identifiers: ModelSEED rxn28475
MetaNetX MNXR178336
